A KEGG ortholog group

[Pathways]
Ubiquitin mediated proteolysis (map04120)
Protein processing in endoplasmic reticulum (map04141)
Parkinson disease (map05012)
Pathways of neurodegeneration - multiple diseases (map05022)

[Functional classification]
KEGG Orthology (KO) > Brite Hierarchies > Protein families: genetic information processing > Ubiquitin system
Enzymes > 2. Transferases > 2.3  Acyltransferases > 2.3.2  Aminoacyltransferases > 2.3.2.23  E2 ubiquitin-conjugating enzyme
Ubiquitin system > Ubiquitin-conjugating enzymes (E2) > Ubiquitin-conjugating enzymes

This ortholog is ubiquitin-conjugating enzyme E2 G2.
KEGG ortholog K04555
Symbol: UBE2G2, UBC7
EC: 2.3.2.23

[Genes in model organisms]
Homo sapiens (human): UBE2G2
Mus musculus (house mouse): Ube2g2
Drosophila melanogaster (fruit fly): Ubc7
Caenorhabditis elegans (nematode): ubc-14
Saccharomyces cerevisiae (budding yeast): UBC7
Rattus norvegicus (rat): Ube2g2
Danio rerio (zebrafish): ube2g2
Schizosaccharomyces pombe (fission yeast): ubc7

[Cross-references]
COG: COG5078
GO: 0061631

[References]
David Y et al. The E2 ubiquitin-conjugating enzymes direct polyubiquitination to preferred lysines. J Biol Chem 285:8595-604 (2010) doi:10.1074/jbc.M109.089003
Katsanis N and Fisher EM. Identification, expression, and chromosomal localization of ubiquitin conjugating enzyme 7 (UBE2G2), a human homologue of the Saccharomyces cerevisiae ubc7 gene. Genomics 51:128-31 (1998) PMID:9693041
